# Human endogenous retrovirus (HERV) proteins
Class: protein

Members:
- endogenous retrovirus group W member 1, envelope: ERVW-1 (endogenous retrovirus group W member 1, envelope)